CCL17: innate immunity interactions
Curated in InnateDB. Organism: Homo sapiens.

- STAT6 physically associates with CCL17 promoter (physical association; CCL17 DNA). chromatin immunoprecipitation assay, T cell, peripheral blood mononuclear cell, PMID 16810739